Selenocysteinyl-tRNA(Sec) biosynthesis in Clostridium botulinum (strain Okra / Type B1)

Class: Aminoacyl-tRNA biosynthesis

Sub-pathway: L-seryl-tRNA(Sec) from L-serine and tRNA(Sec)
Step 1 of 1: Serine--tRNA ligase, gene serS (CLD_0805), UniProt B1IDV4, EC 6.1.1.11
  tRNA(Ser) + L-serine + ATP = L-seryl-tRNA(Ser) + AMP + diphosphate + H(+) [RHEA:12292]
  tRNA(Sec) + L-serine + ATP = L-seryl-tRNA(Sec) + AMP + diphosphate + H(+) [RHEA:42580]
  Location: Cytoplasm
  Function: Catalyzes the attachment of serine to tRNA(Ser). Is also able to aminoacylate tRNA(Sec) with serine, to form the misacylated tRNA L-seryl-tRNA(Sec), which will be further converted into selenocysteinyl-tRNA(Sec).
  Evidence for the pathway: by sequence model

Sub-pathway: selenocysteinyl-tRNA(Sec) from L-seryl-tRNA(Sec) (bacterial route)
Step 1 of 1: L-seryl-tRNA(Sec) selenium transferase, gene selA (CLD_1568), UniProt B1ILX5, EC 2.9.1.1
  L-seryl-tRNA(Sec) + selenophosphate + H(+) = L-selenocysteinyl-tRNA(Sec) + phosphate [RHEA:22728]
  Cofactors: pyridoxal 5'-phosphate
  Location: Cytoplasm
  Evidence for the pathway: by sequence model
